Data on one enzyme class from the literature (BRENDA) (part 7 of 9)

Subunits:
- GroEL is composed of multiple identical protomers, 14 in all, arranged in a symmetric fashion as two back-to-back seven-member rings, rotational symmetry of the rings and symmetry between rings, involving seven 2fold symmetry axes between subunits in the apposing rings, producing an overall symmetry of D7. Each GroEL protomer is composed of two major domains, an equatorial domain at the waistline of the cylinder and an apical domain at the terminal end, covalently connected by a smaller intermediate domain that is hinged at its top and bottom aspects to allow for rigid-body movements. Each equatorial domain houses an ATP binding pocket, and seven of these domains contact each other side by side in each ring. The two rings contact each other back to back in a staggered fashion across the equatorial plane, forming a platform on which the other two domains of the machine undergo major movements in response to ATP binding and hydrolysis The equatorial domains themselves also undergo subtle cooperative movements during the reaction cycle, responsible for the asymmetric behavior of the machine, dictating that only one ring is folding active at a time. GroEL uses its apical domains and central cavity, remote from the ATP binding pocket, to supply kinetic assistance to polypeptide folding; Escherichia coli [Saibil 2013]
- enzyme is an RNA-binding protein that interacts specifically in vivo with the 16S rRNA and participates in the maturation of its 5' extremity in vitro. The chaperonin binds RNA as the native heterooligomeric complex and RNA binding and processing are inhibited by ATP; Saccharolobus solfataricus [Ruggero 1998]
- enzyme undergoes a dramatic conformational rearrangement in the presence of ATP/Mg, and hydrolysis of ATP is not required for the conformational change. The ATP/Mg-induced conformation of the chaperonin is fully unable to bind the protein substrate; Saccharolobus solfataricus [Guagliardi 1994]
- protein complex of two different but closely related subunits named alpha and beta. The separated subunits require ATP and Mg2+ for reassociation; Saccharolobus solfataricus [Knapp 1994]
- structural dynamics of the chaperonin GroEL, the chaperonin dramatically changes its dynamic properties through the various states; Escherichia coli [Chaudhry 2004]
- study on aggregation and inactivation of monomeric model proteins chicken egg white lysozyme and yeast alpha-glucosidase, and tetrameric model proteins chicken liver malic enzyme, and yeast alcohol dehydrogenase. The chaperonin has nonequivalent surfaces for the binding of the model proteins upon heating: the thermal denaturation intermediates of the single-chain proteins share surfaces I, while the thermal denaturation intermediates of the tetrameric proteins share surfaces II. ATP binding to the chaperonin induces a conformation that lacks surfaces I and carries surfaces II; Saccharolobus solfataricus [Guagliardi 1995]
- x * 44000, calculated from amino acid sequence; Arabidopsis thaliana [Mao 2015]
- x * 50000, subunit CCT4, SDS-PAGE; Caenorhabditis elegans [Chen 2023]
- x * 56000, alpha subunit, + x * 56000, beta subunit, SDS-PAGE; Sulfurisphaera tokodaii [Nakamura 1997]
- x * 56915.4, mass spectrometry, x * 62000, recombinant His-tagged enzyme, SDS-PAGE; Mycoplasma gallisepticum [Tan 2015]
- x * 57000, SDS-PAGE; Saccharolobus solfataricus [Guagliardi 1994]
- x * 57179, deduced from nucleotide sequence; Ochlerotatus triseriatus [Blitvich 2001]
- x * 57259, sequence calculation, x * 60000, recombinant enzyme, SDS-PAGE; Escherichia coli [Melkani 2012]
- x * 58000, alpha subunit, plus x * 61000, beta subunit, SDS-PAGE; Saccharolobus solfataricus [Knapp 1994]
- x * 60000, SDS-PAGE; Thermococcus kodakarensis, Homo sapiens [Gao 2015, Wang 2019]
- x * 76200, immunoblot; Haloferax volcanii [Large 2002]
- x * 86300, immunoblot; Haloferax volcanii [Large 2002]
- x * 95000, SDS-PAGE; Homo sapiens [Rodriguez-Vazquez 2021]
- x * 95400, immunoblot; Haloferax volcanii [Large 2002]
- dimer (the unusual dimerization of the protein leads to exposure of certain hydrophobic patches on the surface of the protein, and it is hypothesized that this might have relevance in binding to immunogenic peptides, as it does in the eukaryotic homologs); Mycobacterium tuberculosis [Qamra 2004]
- heptamer; Tequatrovirus T4, Pseudomonas phage EL [Clare 2009, Semenyuk 2015]
- heptamer (7 * 63000, SDS-PAGE, 7 * 57949, electrospray mass spectrometry); Thermoanaerobacter brockii [Truscott 1994]
- heptamer (7 * 65000); Acetivibrio thermocellus [Cross 1996]
- heptamer (GroEL is an 800 kDa cylindrical complex consisting of two stacked heptameric rings of 57 kDa subunits); Escherichia coli [Tang 2008]
- heptamer (GroES); Escherichia coli [Chaudhuri 2009]
- heptamer (dissociation process of single-ring heptameric GroEL shows biphasic behavior); Escherichia coli [Panda 2004]
- heptamer (heptameric ring); Escherichia coli, Homo sapiens [Bross 2008]
- heterohexadecamer; Thermoplasma acidophilum [Shoemark 2018]
- heterooligomer (complex formed by two rings connected back-to-back, each composed of eight distinct subunits (CCTalpha to CCTzeta)); Tetrahymena thermophila [Seixas 2010]
- hexadecamer; Thermococcus sp., Saccharomyces cerevisiae [Yoshida 2002, Stuart 2011]
- hexadecamer (16 * 60000, 8 different subunit species, 16 subunits in a particle); Homo sapiens [Kubota 1995]
- hexadecamer (16 * 60000, SDS-PAGE); Pyrococcus furiosus [Luo 2009]
- hexadecamer (chaperonin CCT is a complex formed by two back-to-back stacked hetero-octameric rings); Saccharomyces cerevisiae [Amit 2010]
- homoheptamer (7 * 57800, calculated from amino acid sequence); Pseudomonas phage OBP [Semenyuk 2016]
- homooligomer (alpha16mer); Thermococcus sp. [Yoshida 2007]
- homooligomer (beta16mer); Thermococcus sp. [Yoshida 2007]
- homooligomer (x * 60000, SDS-PAGE); Chlamydomonas reinhardtii [Zhang 2016]
- homotetradecamer (14 monomers are arranged as two stacked heptameric rings, with a central cavity at each end); Escherichia coli [Melkani 2008]
- homotetradecamer (GroEL); Escherichia coli [Chaudhuri 2009]
- monomer; Tequatrovirus T4 [Clare 2009]
- monomer (1 * 57000, Cpn60alpha2 subunit, calculated from amino acid sequence); Arabidopsis thaliana [Vitlin Gruber 2018]
- monomer (1 * 64900, Cpn60alpha2 subunit, sedimentation equilibrium analysis); Arabidopsis thaliana [Vitlin Gruber 2018]
- octamer; Saccharomyces cerevisiae [Gruber 2017]
- octamer (ATP-dependent subunit allows conformational change of chaperonin); Thermococcus sp. [Kanzaki 2008]
- oligomer; Escherichia coli [Haldar 2015]
- oligomer (GroEL is a cylindrical oligomer constructed of two back-to-back heptameric rings of 60 kDa subunits each); Escherichia coli [Bonshtien 2007]
- oligomer (Thermococcus sp. expresses two different chaperonin subunits, alpha and beta, for the folding of its proteins. The composition of the subunits in the hexadecameric double ring changes with temperature. The content of the beta subunit significantly increases according to the increase in temperature. The homo-oligomer of the beta subunit, Cpnbeta, is more thermostable than that of the alpha subunit, Cpnalpha. Cpnalpha and Cpnbeta also have different protein folding activities and interactions with prefoldin. The alpha and beta subunits form hetero-oligomers of varying compositions when they are expressed simultaneously. Characterization of the Thermococcus KS-1 chaperonin heterooligomer, Cpnalphabeta, containing both alpha and beta in the alternate order); Thermococcus sp. JCM 11816, Thermococcus sp. [Sahlan 2009]
- oligomer (oligomer of 14 identical subunits of 57.5 kDa that form two stacked back-to-back heptameric rings); Escherichia coli [Danziger 2006]
- tetradecamer; Escherichia coli [Clare 2009, Suzuki 2016, Yamamoto 2016, Lorimer 2018, Wang 2018]
- tetradecamer (14 * 57000); Escherichia coli [Inobe 2001, Saibil 2013]
- tetradecamer (14 * 57000, SDS-PAGE); Escherichia coli [Yan 2018]
- tetradecamer (14 * 57000, calculated from amino acid sequence); Escherichia coli [Mizobata 2018]
- tetradecamer (14 * 58000, two heptameric rings stacked back-to-back); Escherichia coli [Ranson 1998]
- tetradecamer (14 * 60000); Pisum sativum [Lubben 1989]
- tetradecamer (14 * 60000, SDS-PAGE); Amoeba proteus [Jung 2001]
- tetradecamer (14 * 61000, SDS-PAGE); Cereibacter sphaeroides [Terlesky K.C.; Tabita 1991]
- tetradecamer (GroE consists of the GroEL complex, an (alpha7)2 homoligomer with a dual-ring topology, and its homoheptameric cofactor, GroES); Escherichia coli [Dalton 2015]
- tetradecamer (back-to-back double heptameric ring); Escherichia coli, Homo sapiens [Bross 2008]
- tetradecamer (like all group I chaperonins, GroEL of Escherichia coli is a cylindrical complex of two heptameric rings of about 57 kDa subunits. The subunits are composed of three domains formed by discontinuous sequence elements, an equatorial ATP-binding domain (residues6-133, 409-523), an intermediate hinge domain (residues134-190, 377-408), and an apical domain (residues191-376) that binds cofactors non-native SP and GroES); Escherichia coli [Hayer-Hartl 2016]
- tetradecamer (x-ray crystallography); Pseudomonas phage EL [Bracher 2020]

Molecular weight:
- 420000 Da (gel filtration); Pseudomonas phage OBP [Semenyuk 2016]
- 450000 Da (gel filtration); Acetivibrio thermocellus, Thermoanaerobacter brockii [Cross 1996, Truscott 1994]
- 56000 Da (x * 56000, alpha subunit, + x * 56000, beta subunit, SDS-PAGE); Sulfurisphaera tokodaii [Nakamura 1997]
- 57000 Da (14 * 57000); Escherichia coli [Inobe 2001, Saibil 2013]
- 57000 Da (monomer, GroEL is an 800 kDa cylindrical complex consisting of two stacked heptameric rings of 57 kDa subunits); Escherichia coli [Tang 2008]
- 57000 Da (x * 57000, SDS-PAGE); Saccharolobus solfataricus [Guagliardi 1994]
- 57179 Da (x * 57179, deduced from nucleotide sequence); Ochlerotatus triseriatus [Blitvich 2001]
- 57259 Da (x * 57259, sequence calculation, x * 60000, recombinant enzyme, SDS-PAGE); Escherichia coli [Melkani 2012]
- 57260 Da (monomer); Escherichia coli [Melkani 2008]
- 57500 Da; Escherichia coli [Danziger 2006]
- 57949 Da (7 * 63000, SDS-PAGE, 7 * 57949, electrospray mass spectrometry); Thermoanaerobacter brockii [Truscott 1994]
- 58000 Da (14 * 58000, two heptameric rings stacked back-to-back); Escherichia coli [Ranson 1998]
- 58000 Da (x * 58000, alpha subunit, plus x * 61000, beta subunit, SDS-PAGE); Saccharolobus solfataricus [Knapp 1994]
- 60000 Da (14 * 60000); Pisum sativum [Lubben 1989]
- 60000 Da (14 * 60000, SDS-PAGE); Amoeba proteus [Jung 2001]
- 60000 Da (16 * 60000, 8 different subunit species, 16 subunits in a particle); Homo sapiens [Kubota 1995]
- 60000 Da (16 * 60000, SDS-PAGE); Pyrococcus furiosus [Luo 2009]
- 60000 Da (monomer); Escherichia coli [Bonshtien 2007]
- 60000 Da (x * 57259, sequence calculation, x * 60000, recombinant enzyme, SDS-PAGE); Escherichia coli [Melkani 2012]
- 61000 Da (14 * 61000, SDS-PAGE); Cereibacter sphaeroides [Terlesky K.C.; Tabita 1991]
- 61000 Da (x * 58000, alpha subunit, plus x * 61000, beta subunit, SDS-PAGE); Saccharolobus solfataricus [Knapp 1994]
- 62000 Da (x * 56915.4, mass spectrometry, x * 62000, recombinant His-tagged enzyme, SDS-PAGE); Mycoplasma gallisepticum [Tan 2015]
- 63000 Da (7 * 63000, SDS-PAGE, 7 * 57949, electrospray mass spectrometry); Thermoanaerobacter brockii [Truscott 1994]
- 65000 Da (7 * 65000); Acetivibrio thermocellus [Cross 1996]
- 66200 Da (determined by SDS-PAGE); Pyrococcus furiosus [Chen 2007]
- 76200 Da (x * 76200, immunoblot); Haloferax volcanii [Large 2002]
- 770000 Da (gel filtration); Pseudomonas phage EL [Bracher 2020]
- 800000 Da (GroEL, two stacked heptameric rings of 57 kDa subunits); Escherichia coli [Tang 2008]
- 800000 Da (sucrose density gradient ultracentrifugation); Amoeba proteus [Jung 2001]
- 812000 Da; Escherichia coli [Ranson 1998]
- 86300 Da (x * 86300, immunoblot); Haloferax volcanii [Large 2002]
- 863000 Da (calculated from amino acid sequence); Pseudomonas phage EL [Bracher 2020]
- 889200 Da (gel filtration); Cereibacter sphaeroides [Terlesky K.C.; Tabita 1991]
- 900000 Da (gel filtration, recombinant Mm-cpn); Methanococcus maripaludis [Kusmierczyk 2003a]
- 920000 Da (gel filtration); Saccharolobus solfataricus [Guagliardi 1994]
- 95400 Da (x * 95400, immunoblot); Haloferax volcanii [Large 2002]
- 960000 Da; Homo sapiens [Kubota 1995]

pH optimum:
- 7 (ATP, ADP hydrolysis activity assay); Pyrococcus furiosus, Thermoplasma acidophilum, Methanocaldococcus jannaschii, Pyrococcus horikoshii [Hongo 2006]
- 7 (assay at); Thermoplasma acidophilum [Hirai 2008]
- 7.2; Pyrococcus furiosus [Luo 2009]
- 7.4 (ATPase activity assay); Escherichia coli, Homo sapiens [Bross 2008]
- 7.4 (ATPase hydrolysis assay); Escherichia coli [Bonshtien 2007]
- 7.4 (assay at); Escherichia coli [Chapman 2008]
- 7.4 (refolding and ATPase assay at); Escherichia coli [Koike-Takeshita 2014]
- 7.5; Pyrococcus furiosus [Chen 2009]
- 7.5 (ATPase assay); Escherichia coli, Thermococcus sp. [Tang 2008, Yoshida 2007, Danziger 2006]
- 7.5 (assay at); Escherichia coli BL21, Escherichia coli, Methanococcus maripaludis [BRENDA reference 699544, Tyagi 2010, Illingworth 2011, Chen 2011, Zhang 2011, Illingworth 2015]
- 7.8 (assay at); Escherichia coli [Melkani 2012]
- 8; Methanococcus maripaludis [Kusmierczyk 2003b]
- 8 (ATPase activity assay); Pyrococcus furiosus [Chen 2007]
- 8 (assay at); Saccharomyces cerevisiae [Stuart 2011]

pH range:
- 4-11 (pH 4.0: about 65% of maximal activity, pH 11.0: about 60% of maximal activity); Pyrococcus furiosus [Luo 2009]
- 6-9 (almost no activity at pH 6.0, approx. 90% of maximal activity at pH 9.0); Methanococcus maripaludis [Kusmierczyk 2003b]
- 7-9 (pH 6.5: about 30% of maximal activity, pH 7.0: about 90% of maximal activity, pH 9.0: about 60% of maximal activity); Pyrococcus furiosus [Chen 2009]

Temperature optimum:
- assay at 24°C; Escherichia coli, Tequatrovirus T4 [Clare 2009]
- 100 °C (while complexed to heat inactivated lysozyme, Pf Cpn shows increased optimal temperature for ATPase activity from 90°C to 100°C); Pyrococcus furiosus [Luo 2009]
- 22 °C (ATPase activity assay at room temperature); Escherichia coli, Homo sapiens [Bross 2008]
- 22-37 °C (release/reactivation of rhodanese from/by GroEL); Escherichia coli [Melkani 2012]
- 23 °C (assay at); Escherichia coli [Chapman 2008]
- 25 °C (ATPase assay); Escherichia coli [Tang 2008, Danziger 2006]
- 25 °C (assay at); Escherichia coli BL21, Escherichia coli [BRENDA reference 699544, Illingworth 2011, Chen 2011]
- 25 °C (refolding and ATPase assay at); Escherichia coli [Koike-Takeshita 2014]
- 30 °C (assay at); Saccharomyces cerevisiae [Stuart 2011]
- 37 °C (assay at); Methanococcus maripaludis [Zhang 2011]
- 49 °C (in the presence of 2 mM K+ and Mg2+); Escherichia coli [Melkani 2003]
- 5 °C (assay at); Escherichia coli [Chen 2011]
- 50 °C; Methanococcus maripaludis, Mycoplasma gallisepticum, Pseudomonas phage EL [Kusmierczyk 2003a, Tan 2015, Semenyuk 2015]
- 50 °C (assay at, protein refolding assay); Thermococcus sp. [Kanzaki 2008]
- 50 °C (refolding of malate dehydrogenase or green fluorescent protein, suppression of rhodanese and luciferase thermal aggregation); Thermoplasma acidophilum [Hirai 2008]
- 52 °C; Escherichia coli [Mendoza 1996]
- 55 °C; Thermoplasma acidophilum [Gutsche 2000, Noi 2009]
- 60 °C; Escherichia coli, Rhizobium leguminosarum, Thermococcus sp. [George 2004, Yoshida 2002]
- 60 °C (ATP, ADP hydrolysis activity assay); Thermoplasma acidophilum [Hongo 2006]
- 60 °C (ATPase assay); Thermococcus sp. [Yoshida 2007]
- 60 °C (His6-tagged chaperonin cpn60); Bacillus sp. (in: Bacteria) [Teshima 2000]
- 60 °C (assay at, ATPase activity); Thermococcus sp. [Kanzaki 2008]
- 60 °C (nucleotide hydrolysis activity); Thermoplasma acidophilum [Hirai 2008]
- 60-70 °C (isoform CpkA has its highest ATPase activity at 60-70°C); Thermococcus kodakarensis [Gao 2015]
- 60-80 °C (authentic and recombinant Cpn60); Acetivibrio thermocellus [Cross 1996]
- 65 °C; Carboxydothermus hydrogenoformans [An 2017]
- 80 °C; Thermus thermophilus, Saccharolobus solfataricus [Taguchi H.; Konishi 1991, Guagliardi 1994]
- 80 °C (ATP, ADP hydrolysis activity assay); Pyrococcus furiosus, Methanocaldococcus jannaschii, Pyrococcus horikoshii [Hongo 2006]
- 80 °C (ATPase activity is maintained even at 90°C); Thermococcus kodakarensis [Izumi 1999]
- 80 °C (CPNalpha and Cpnalphabeta); Thermococcus sp. JCM 11816 [Sahlan 2009]
- 85 °C; Haloferax volcanii [Large 2002]
- 88 °C; Pyrococcus furiosus [Chen 2007]
- 90 °C; Thermococcus sp. [Yoshida 2002]
- 90 °C (higher than 90°C); Thermococcus sp. [Yoshida 2007]
- 90 °C (while complexed to heat inactivated lysozyme, Pf Cpn shows increased optimal temperature for ATPase activity from 90°C to 100°C); Pyrococcus furiosus [Luo 2009]

Enzyme: EC 5.6.1.7: chaperonin ATPase.

References:
[Gutsche 2000] Gutsche, I.; Mihalache, O.; Baumeister, W. ATPase cycle of an archael chaperonin (2000), J. Mol. Biol., 300, 187-196.
[Teshima 2000] Teshima, T.; Kohda, J.; Kondo, A.; Yohda, M.; Tamura, a.; Fukuda, H. Affinity purification of fusion chaperonin Cpn60-(His)6 from thermophilic bacterium Bacillus strain MS and its use in facilitating protein refolding and preventing heat denaturation (2000), Biotechnol. Prog., 16, 442-446.
[Izumi 1999] Izumi, M.; Fujiwara, S.; Takagi, M.; Kanaya, S.; Imanaka, T. Isolation and characterization of a second subunit of molecular chaperonin from Pyrococcus kodakaraensis KOD1: analysis of an ATPase-deficient mutant enzyme (1999), Appl. Environ. Microbiol., 65, 1801-1805.
[Ranson 1998] Ranson, N.A.; White, H.E.; Saibil, H.R. Chaperonins (1998), Biochem. J., 333, 233-242.
[Mendoza 1996] Mendoza, J.A.; Warren, T.; Dulin, P. The ATPase activity of chaperonin GroEL is highly stimulated at elevated temperatures (1996), Biochem. Biophys. Res. Commun., 229, 271-274.
[Cross 1996] Cross, S.J.; Cirulea, A.; Poomputsa, K.; Romaniec, M.P.; Freedman, R.B. Thermostable chaperonin from Clostridium thermocellum (1996), Biochem. J., 316, 615-622.
[Kubota 1995] Kubota, H.; Hynes, G.; Willison, K. the chaperonin containing t-complex polypeptide 1 (TCP-1). Multisubunit machinery assisting in protein folding and assembly in the eukaryotic cytosol (1995), Eur. J. Biochem., 230, 3-16.
[Truscott 1994] Truscott, K.N.; Hoj, P.B.; Scopes, R.K. Purification and characterization of chaperonin 60 and chaperonin 10 from the anaerobic thermophile Thermoanaerobacter brockii (1994), Eur. J. Biochem., 222, 277-284.
[Taguchi H.; Konishi 1991] Taguchi H.; Konishi, J.; Ishi, N.; Yoshida, M. A chaperonin from a thermophilic bacterium, Thermus thermophilus, that controls refoldings of several thermophilic enzymes (1991), J. Biol. Chem., 266, 22411-22418.
[Terlesky K.C.; Tabita 1991] Terlesky K.C.; Tabita, F.R. Purification and characterization of the chaperonin 10 and chaperonin 60 proteins from Rhodobacter sphaeroides (1991), Biochemistry, 30, 8181-8186.
[Lubben 1989] Lubben, T.H.; Donaldson, G.K.; Viitanen, P.V.; Gatenby, A.A. Several proteins imported into chloroplasts from stable complexes with the GroEL-related chloroplast molecular chaperone (1989), Plant Cell, 1, 1223-1230.
[George 2004] George, R.; Kelly, S.M.; Price, N.C.; Erbse, A.; Fisher, M.; Lund, P.A. Three GroEL homologues from Rhizobium leguminosarum have distinct in vitro properties (2004), Biochem. Biophys. Res. Commun., 324, 822-828.
[Kusmierczyk 2003a] Kusmierczyk, A.R.; Martin, J. Nucleotide-dependent protein folding in the type II chaperonin from the mesophilic archaeon Methanococcus maripaludis (2003), Biochem. J., 371, 669-673.
[Inobe 2001] Inobe, T.; Makio, T.; Takasu-Ishikawa, E.; Terada, T.P.; Kuwajima, K. Nucleotide binding to the chaperonin GroEL: non-cooperative binding of ATP analogs and ADP, and cooperative effect of ATP (2001), Biochim. Biophys. Acta, 1545, 160-173.
[Melkani 2003] Melkani, G.C.; Zardeneta, G.; Mendoza, J.A. The ATPase activity of GroEL is supported at high temperatures by divalent cations that stabilize its structure (2003), BioMetals, 16, 479-484.
[Blitvich 2001] Blitvich, B.J.; Rayms-Keller, A.; Blair, C.D.; Beaty, B.J. Complete cDNA and deduced amino acid sequence of the chaperonin containing T-complex polypeptide 1 (CCT) delta subunit from Aedes triseriatus mosquitoes (2001), DNA Seq., 12, 203-208.
[Large 2002] Large, A.T.; Kovacs, E.; Lund, P.A. Properties of the chaperonin complex from the halophilic archaeon Haloferax volcanii (2002), FEBS Lett., 532, 309-312.
[Kusmierczyk 2003b] Kusmierczyk, A.R.; Martin, J. Nested cooperativity and salt dependence of the ATPase activity of the archaeal chaperonin Mm-cpn (2003), FEBS Lett., 547, 201-204.
[Yoshida 2002] Yoshida, T.; Ideno, A.; Suzuki, R.; Yohda, M.; Maruyama, T. Two kinds of archaeal group II chaperonin subunits with different thermostability in Thermococcus strain KS-1 (2002), Mol. Microbiol., 44, 761-769.
[Jung 2001] Jung, G.H.; Ahn, T.I. Purification and characterization of the GroESLx chaperonins from the symbiotic X-bacteria in Amoeba proteus (2001), Protein Expr. Purif., 23, 459-467.
[Qamra 2004] Qamra, R.; Mande, S.C. Crystal structure of the 65-kilodalton heat shock protein, chaperonin 60.2, of Mycobacterium tuberculosis (2004), J. Bacteriol., 186, 8105-8113.
[Chaudhry 2004] Chaudhry, C.; Horwich, A.L.; Brunger, A.T.; Adams, P.D. Exploring the structural dynamics of the E. coli chaperonin GroEL using translation-libration-screw crystallographic refinement of intermediate states (2004), J. Mol. Biol., 342, 229-245.
[Panda 2004] Panda, M.; Horowitz, P.M. Activation parameters for the spontaneous and pressure-induced phases of the dissociation of single-ring GroEL (SR1) chaperonin (2004), Protein J., 23, 85-94.
[Nakamura 1997] Nakamura, N.; Taguchi, H.; Ishii, N.; Yoshida, M.; Suzuki, M.; Endo, I.; Miura, K.; Yohda, M. Purification and molecular cloning of the group II chaperonin from the acidothermophilic archaeon, Sulfolobus sp. strain 7 (1997), Biochem. Biophys. Res. Commun., 236, 727-732.
[Ruggero 1998] Ruggero, D.; Ciammaruconi, A.; Londei, P. The chaperonin of the archaeon Sulfolobus solfataricus is an RNA-binding protein that participates in ribosomal RNA processing (1998), EMBO J., 17, 3471-3477.
[Guagliardi 1995] Guagliardi, A.; Cerchia, L.; Rossi, M. Prevention of in vitro protein thermal aggregation by the Sulfolobus solfataricus chaperonin. Evidence for nonequivalent binding surfaces on the chaperonin molecule (1995), J. Biol. Chem., 270, 28126-28132.
[Knapp 1994] Knapp, S.; Schmidt-Krey, I.; Hebert, H.; Bergman, T.; Jörnvall, H.; Ladenstein, R. The molecular chaperonin TF55 from the thermophilic archaeon Sulfolobus solfataricus. A biochemical and structural characterization (1994), J. Mol. Biol., 242, 397-407.
[Guagliardi 1994] Guagliardi, A.; Cerchia, L.; Bartolucci, S.; Rossi, M. The chaperonin from the archaeon Sulfolobus solfataricus promotes correct refolding and prevents thermal denaturation in vitro (1994), Protein Sci., 3, 1436-1443.
[Melkani 2008] Melkani, G.C.; Sielaff, R.L.; Zardeneta, G.; Mendoza, J.A. Divalent cations stabilize GroEL under conditions of oxidative stress (2008), Biochem. Biophys. Res. Commun., 368, 625-630.
[Tang 2008] Tang, Y.C.; Chang, H.C.; Chakraborty, K.; Hartl, F.U.; Hayer-Hartl, M. Essential role of the chaperonin folding compartment in vivo (2008), EMBO J., 27, 1458-1468.
[Yoshida 2007] Yoshida, T.; Iizuka, R.; Itami, K.; Yasunaga, T.; Sakuraba, H.; Ohshima, T.; Yohda, M.; Maruyama, T. Comparative analysis of the protein folding activities of two chaperonin subunits of Thermococcus strain KS-1: the effects of beryllium fluoride (2007), Extremophiles, 11, 225-235.
[Hongo 2006] Hongo, K.; Hirai, H.; Uemura, C.; Ono, S.; Tsunemi, J.; Higurashi, T.; Mizobata, T.; Kawata, Y. A novel ATP/ADP hydrolysis activity of hyperthermostable group II chaperonin in the presence of cobalt or manganese ion (2006), FEBS Lett., 580, 34-40.
[Chen 2007] Chen, H.Y.; Chu, Z.M.; Ma, Y.H.; Zhang, Y.; Yang, S.L. Expression and characterization of the chaperonin molecular machine from the hyperthermophilic archaeon Pyrococcus furiosus (2007), J. Basic Microbiol., 47, 132-137.
[Bonshtien 2007] Bonshtien, A.L.; Weiss, C.; Vitlin, A.; Niv, A.; Lorimer, G.H.; Azem, A. Significance of the N-terminal domain for the function of chloroplast cpn20 chaperonin (2007), J. Biol. Chem., 282, 4463-4469.
[Bross 2008] Bross, P.; Naundrup, S.; Hansen, J.; Nielsen, M.N.; Christensen, J.H.; Kruh?ffer, M.; Palmfeldt, J.; Corydon, T.J.; Gregersen, N.; Ang, D.; Georgopoulos, C.; Nielsen, K.L. The Hsp60-(p.V98I) mutation associated with Hereditary Spastic Paraplegia SPG13 compromises chaperonin function both in vitro and in vivo (2008), J. Biol. Chem., 283, 15694-15700.
[Danziger 2006] Danziger, O.; Shimon, L.; Horovitz, A. Glu257 in GroEL is a sensor involved in coupling polypeptide substrate binding to stimulation of ATP hydrolysis (2006), Protein Sci., 15, 1270-1276.
[Hirai 2008] Hirai, H.; Noi, K.; Hongo, K.; Mizobata, T.; Kawata, Y. Functional characterization of the recombinant group II chaperonin alpha from Thermoplasma acidophilum (2008), J. Biochem., 143, 505-515.
[Kanzaki 2008] Kanzaki, T.; Iizuka, R.; Takahashi, K.; Maki, K.; Masuda, R.; Sahlan, M.; Yebenes, H.; Valpuesta, J.M.; Oka, T.; Furutani, M.; Ishii, N.; Kuwajima, K.; Yohda, M. Sequential action of ATP-dependent subunit conformational change and interaction between helical protrusions in the closure of the built-in lid of group II chaperonins (2008), J. Biol. Chem., 283, 34773-34784.
[BRENDA reference 699544] BRENDA reference 699544 
[Clare 2009] Clare, D.K.; Bakkes, P.J.; van Heerikhuizen, H.; van der Vies, S.M.; Saibil, H.R. Chaperonin complex with a newly folded protein encapsulated in the folding chamber (2009), Nature, 457, 107-110.
[Chapman 2008] Chapman, E.; Farr, G.W.; Fenton, W.A.; Johnson, S.M.; Horwich, A.L. Requirement for binding multiple ATPs to convert a GroEL ring to the folding-active state (2008), Proc. Natl. Acad. Sci. USA, 105, 19205-19210.
[Chaudhuri 2009] Chaudhuri, T.K.; Verma, V.K.; Maheshwari, A. GroEL assisted folding of large polypeptide substrates in Escherichia coli: Present scenario and assignments for the future (2009), Prog. Biophys. Mol. Biol., 99, 42-50.
[Luo 2009] Luo, H.; Laksanalamai, P.; Robb, F.T. An exceptionally stable group II chaperonin from the hyperthermophile Pyrococcus furiosus (2009), Arch. Biochem. Biophys., 486, 12-18.
[Noi 2009] Noi, K.; Hirai, H.; Hongo, K.; Mizobata, T.; Kawata, Y. A potentially versatile nucleotide hydrolysis activity of group II chaperonin monomers from Thermoplasma acidophilum (2009), Biochemistry, 48, 9405-9415.
[Chen 2009] Chen, H.Y.; Tan, X.L.; Lu, J.; Zhang, C.X.; Zhang, Y.; Yang, S.L. Characterization of ATPase activity of class II chaperonin from the hyperthermophilic archaeon Pyrococcus furiosus (2009), Biotechnol. Lett., 31, 1753-1758.
[Sahlan 2009] Sahlan, M.; Kanzaki, T.; Yohda, M. Construction and characterization of the hetero-oligomer of the group II chaperonin from the hyperthermophilic archaeon, Thermococcus sp. strain KS-1 (2009), Extremophiles, 13, 437-445.
[Amit 2010] Amit, M.; Weisberg, S.J.; Nadler-Holly, M.; McCormack, E.A.; Feldmesser, E.; Kaganovich, D.; Willison, K.R.; Horovitz, A. Equivalent mutations in the eight subunits of the chaperonin CCT produce dramatically different cellular and gene expression phenotypes (2010), J. Mol. Biol., 401, 532-543.
[Seixas 2010] Seixas, C.; Cruto, T.; Tavares, A.; Gaertig, J.; Soares, H. CCTalpha and CCTdelta chaperonin subunits are essential and required for cilia assembly and maintenance in Tetrahymena (2010), PLoS ONE, 5, e10704.
[Tyagi 2010] Tyagi, N.K.; Fenton, W.A.; Horwich, A.L. ATP-triggered ADP release from the asymmetric chaperonin GroEL/GroES/ADP7 is not the rate-limiting step of the GroEL/GroES reaction cycle (2010), FEBS Lett., 584, 951-953.
[Stuart 2011] Stuart, S.F.; Leatherbarrow, R.J.; Willison, K.R. A two-step mechanism for the folding of actin by the yeast cytosolic chaperonin (2011), J. Biol. Chem., 286, 178-184.
[Illingworth 2011] Illingworth, M.; Ramsey, A.; Zheng, Z.; Chen, L. Stimulating the substrate folding activity of a single ring GroEL variant by modulating the cochaperonin GroES (2011), J. Biol. Chem., 286, 30401-30408.
[Chen 2011] Chen, J.; Makabe, K.; Nakamura, T.; Inobe, T.; Kuwajima, K. Dissecting a bimolecular process of MgATP2- binding to the chaperonin GroEL (2011), J. Mol. Biol., 410, 343-356.
[Zhang 2011] Zhang, J.; Ma, B.; DiMaio, F.; Douglas, N.R.; Joachimiak, L.A.; Baker, D.; Frydman, J.; Levitt, M.; Chiu, W. Cryo-EM structure of a group II chaperonin in the prehydrolysis ATP-bound state leading to lid closure (2011), Structure, 19, 633-639.
[Tan 2015] Tan, L.; Hu, M.; Yu, S.; Wang, X.; Lu, F.; Liu, F.; Qiu, X.; Song, C.; Sun, Y.; Ding, C. Characterization of the chaperonin GroEL in Mycoplasma gallisepticum (2015), Arch. Microbiol., 197, 235-244.
[Illingworth 2015] Illingworth, M.; Salisbury, J.; Li, W.; Lin, D.; Chen, L. Effective ATPase activity and moderate chaperonin-cochaperonin interaction are important for the functional single-ring chaperonin system (2015), Biochem. Biophys. Res. Commun., 466, 15-20.
[Melkani 2012] Melkani, G.C.; Sielaff, R.; Zardeneta, G.; Mendoza, J.A. Interaction of oxidized chaperonin GroEL with an unfolded protein at low temperatures (2012), Biosci. Rep., 32, 299-303.
[Koike-Takeshita 2014] Koike-Takeshita, A.; Mitsuoka, K.; Taguchi, H. Asp-52 in combination with Asp-398 plays a critical role in ATP hydrolysis of chaperonin GroEL (2014), J. Biol. Chem., 289, 30005-30011.
[Saibil 2013] Saibil, H.R.; Fenton, W.A.; Clare, D.K.; Horwich, A.L. Structure and allostery of the chaperonin GroEL (2013), J. Mol. Biol., 425, 1476-1487.
[Haldar 2015] Haldar, S.; Gupta, A.J.; Yan, X.; Milicic, G.; Hartl, F.U.; Hayer-Hartl, M. Chaperonin-assisted protein folding: relative population of asymmetric and symmetric GroEL:GroES complexes (2015), J. Mol. Biol., 427, 2244-2255.
[Dalton 2015] Dalton, K.M.; Frydman, J.; Pande, V.S. The dynamic conformational cycle of the group I chaperonin C-termini revealed via molecular dynamics simulation (2015), PLoS ONE, 10, e0117724.
[Hayer-Hartl 2016] Hayer-Hartl, M.; Bracher, A.; Hartl, F.U. The GroEL-GroES chaperonin machine: a nano-cage for protein folding (2016), Trends Biochem. Sci., 41, 62-76.
[Semenyuk 2016] Semenyuk, P.I.; Orlov, V.N.; Sokolova, O.S.; Kurochkina, L.P. New GroEL-like chaperonin of bacteriophage OBP Pseudomonas fluorescens suppresses thermal protein aggregation in an ATP-dependent manner (2016), Biochem. J., 473, 2383-2393 .
[Semenyuk 2015] Semenyuk, P.I.; Orlov, V.N.; Kurochkina, L.P. Effect of chaperonin encoded by gene 146 on thermal aggregation of lytic proteins of bacteriophage EL Pseudomonas aeruginosa (2015), Biochemistry (Moscow), 80, 172-179 .
[Suzuki 2016] Suzuki, Y.; Yura, K. Conformational shift in the closed state of GroEL induced by ATP-binding triggers a transition to the open state (2016), Biophys. Physicobiol., 13, 127-134 .
[Mizobata 2018] Mizobata, T.; Kawata, Y. The versatile mutational repertoire of Escherichia coli GroEL, a multidomain chaperonin nanomachine (2018), Biophys. Rev., 10, 631-640 .
[Zhang 2016] Zhang, S.; Zhou, H.; Yu, F.; Bai, C.; Zhao, Q.; He, J.; Liu, C. Structural insight into the cooperation of chloroplast chaperonin subunits (2016), BMC Biol., 14, 29 .
[Yan 2018] Yan, X.; Shi, Q.; Bracher, A.; Milicic, G.; Singh, A.K.; Hartl, F.U.; Hayer-Hartl, M. GroEL ring separation and exchange in the chaperonin reaction (2018), Cell, 172, 605-617.e11 .
[Shoemark 2018] Shoemark, D.K.; Sessions, R.B.; Brancaccio, A.; Bigotti, M.G. Intraring allostery controls the function and assembly of a hetero-oligomeric class II chaperonin (2018), FASEB J., 32, 2223-2234 .
[Gao 2015] Gao, L.; Imanaka, T.; Fujiwara, S. A mutant chaperonin that is functional at lower temperatures enables hyperthermophilic archaea to grow under cold-stress conditions (2015), J. Bacteriol., 197, 2642-2652 .
[Yamamoto 2016] Yamamoto, D.; Ando, T. Chaperonin GroEL-GroES functions as both alternating and non-alternating engines (2016), J. Mol. Biol., 428, 3090-3101 .
[An 2017] An, Y.J.; Rowland, S.E.; Na, J.H.; Spigolon, D.; Hong, S.K.; Yoon, Y.J.; Lee, J.H.; Robb, F.T.; Cha, S.S. Structural and mechanistic characterization of an archaeal-like chaperonin from a thermophilic bacterium (2017), Nat. Commun., 8, 827 .
[Lorimer 2018] Lorimer, G.H.; Fei, X.; Ye, X. The GroEL chaperonin a protein machine with pistons driven by ATP binding and hydrolysis (2018), Philos. Trans. R. Soc. Lond. B Biol. Sci., 373, 20170179 .
[Mao 2015] Mao, J.; Chi, W.; Ouyang, M.; He, B.; Chen, F.; Zhang, L. PAB is an assembly chaperone that functions downstream of chaperonin 60 in the assembly of chloroplast ATP synthase coupling factor 1 (2015), Proc. Natl. Acad. Sci. USA, 112, 4152-4157 .
[Gruber 2017] Gruber, R.; Levitt, M.; Horovitz, A. Sequential allosteric mechanism of ATP hydrolysis by the CCT/TRiC chaperone is revealed through Arrhenius analysis (2017), Proc. Natl. Acad. Sci. USA, 114, 5189-5194 .
[Wang 2018] Wang, X.; Chen, H.; Lu, X.; Chi, H.; Li, S.; Huang, F. Probing the interaction mechanisms between transmembrane peptides and the chaperonin GroEL with fluorescence anisotropy (2018), Spectrochim. Acta A.Mol. Biomol. Spectrosc., 194, 1-7 .
[Chen 2023] Chen, Y.; Kang, J.; Zhen, R.; Zhang, L.; Chen, C. A genome-wide CRISPR screen identifies the CCT chaperonin as a critical regulator of vesicle trafficking (2023), FASEB J., 37, e22757.
[Vitlin Gruber 2018] Vitlin Gruber, A.; Vugman, M.; Azem, A.; Weiss, C.E. Reconstitution of pure chaperonin hetero-oligomer preparations in vitro by temperature modulation (2018), Front. Mol. Biosci., 5, 5-5.
[Rodriguez-Vazquez 2021] Rodriguez-Vazquez, M.; Muniz-Lino, M.A.; Shibayama, M.; Cruz-Tapia, R.O.; Portilla-Robertson, J.; Ortiz-Garcia, J.Z.; Martinez-Ricardez, A.L.; Liceaga-Escalera, C.; Rodriguez, M.A. Overexpression and extra-mitochondrial localization of the chaperonin Hsp60 in ameloblastoma (2021), J. Oral Biosci., 63, 271-277.
[Bracher 2020] Bracher, A.; Paul, S.S.; Wang, H.; Wischnewski, N.; Hartl, F.U.; Hayer-Hartl, M. Structure and conformational cycle of a bacteriophage-encoded chaperonin (2020), PLoS ONE, 15, e0230090.
[Wang 2019] Wang, J.; Enriquez, A.S.; Li, J.; Rodriguez, A.; Holguin, B.; Von Salzen, D.; Bhatt, J.M.; Bernal, R.A. MitCHAP-60 and hereditary spastic paraplegia SPG-13 arise from an inactive hsp60 chaperonin that fails to fold the ATP synthase beta-subunit (2019), Sci. Rep., 9, 12300.